Fads6, fatty acid desaturase 6 (Rattus norvegicus)

Lipid-related gene in the LIPID MAPS Proteome Database (LMP013230). Gene ID 303671. UniProt D3ZEE9.

Synonyms: RGD1311950;
Alternate names: fatty acid desaturase 6; fatty acid desaturase domain family, member 6;
Map Location: 10q32.2
GO process: lipid metabolic process (IEA)
Domains: Fatty acid desaturase, type 1